Type: phenotype
Organism: Homo sapiens

Curated causal relations that act on it:
NBEAL2 (Neurobeachin-like protein 2) up-regulates [this phenotype] (indirect).
  Evidence (PMID 28082341; Homo sapiens, blood platelet): We compared platelet size and number of α-granules for two NBEAL2 and two GATA1-deficient patients and found reduced numbers of α-granules for all, with the defect being more pronounced for NBEAL2 deficiency.

Regulated entity: Platelet_alpha_granule_formation
Identifier: SIGNOR-PH136